A compound

Properties
  Formula: C27H45N4O21PR2

Reactions
  ATP + 3-O-[N-Acetyl-beta-D-galactosaminyl-(1->3)-N-acetyl-beta-D-glucosaminyl-(1->4)-alpha-D-mannosyl]-L-threonyl-[protein] <=> ADP + this compound (R11400, EC 2.7.1.183)

Name of this compound: 3-O-[N-Acetyl-beta-D-galactosaminyl-(1->3)-N-acetyl-beta-D-glucosaminyl-(1->4)-alpha-D-(6-phospho)mannosyl]-L-threonyl-[protein]
KEGG compound C21366
Also called: O3-[N-Acetyl-beta-D-galactosaminyl-(1->3)-N-acetyl-beta-D-glucosaminyl-(1->4)-alpha-D-(6-phospho)mannosyl]-L-threonyl-[protein]

Cross-references
  PubChem: 319075063
